Text mining of the figure suggests these Homo sapiens genes: FAS, KARS1, YARS1, WARS1, CARS1, GARS1, TLR2, TLR6, TARS1, CDH6, CXCR2, CXCR1, CDH5

Caption: a KARS1 and CARS1 are secreted from cancer cells by TNF-α signaling to induce immune responses via macrophages. CARS1 appears to function via TLR2/6; KARS1’s functional receptor has yet to be identified. b Upon stimulation with Fas, GARS1 is secreted from macrophages and induces cancer cell death via CCDH6. Binding of GARS1 to CDH6 releases PP2A from CDH6 to deactivate the ERK signaling pathway required for cancer cell survival. c Vascular endothelial cells secrete TARS1 upon TNF-α or VEGF stimulation, promoting blood vessel formation. d Proteolytic cleavage of ARSs induces secretion or activation of their extracellular activities. The N-truncated KARS1 generated by caspase-8 is secreted upon serum starvation to induce a proinflammatory response. Upon apoptotic signaling, YARS1 is secreted and cleaved via elastase to produce the C-terminal EMAP II-like domain and N-terminal mini-YARS1. The EMAP II-like domain activates the immune response; mini-YARS1 binds to CXCR1/2 through its ELR motif for angiogenesis. Elastase cleaves WARS1 to produce T2-WARS1 upon IFN-ɣ stimulation. T2-WARS1 binds to VE-cadherin, leading to inhibition of VEGFA-activated VEGFR signal transduction.
Paper: Functional and pathologic association of aminoacyl-tRNA synthetases with cancer. Yulseung Sung, et al. Exp Mol Med. 2022 May;54(5):553-566. PMC9166799, F5
Pathway figure: Secreted ARSs function in cancer
